Nectin/Necl trans heterodimerization

Organism: Homo sapiens
Source: Reactome R-HSA-420597

Nectins and Nectin-like molecules (Necls) also undergo trans-heterophilic interactions to interact with other nectin or Necl family members. Besides these trans interactions among nectins and nectin-like family members, trans-homophilic interactions have also been described between nectins or Necls with other immunoglobulin-superfamily members like CD96, CD226 and CRTAM (Sakisaka et al., 2007; Takai et al., 2008). It should be noted that some of these interactions might not exist in epithelial cell-cell contacts but may occur in other cell-cell adhesion systems.
Evidence (PubMed): 17942295, 18648374

Part of: Adherens junctions interactions

Steps (the source gives no order):

(1) Nectin-1:PVRL3 trans heterodimer formation
Inputs: Nectin-1 cis homodimer [plasma membrane] + PVRL3 dimer [plasma membrane]
Outputs: Nectin-1:PVRL3 trans heterodimer [cell junction]
Nectin-1 and Nectin 3 interact forming a trans heterodimer.
Where:
  Nectin-1 cis homodimer = complex of 2 PVRL1 (NECTIN1)
  PVRL3 dimer = complex of 2 PVRL3 (NECTIN3)
  Nectin-1:PVRL3 trans heterodimer = complex of Nectin-1 cis homodimer, PVRL3 dimer
Evidence (PubMed): 11544254

(2) Necl-1:Necl-2 trans heterodimer interaction
Inputs: CADM1 [plasma membrane] + CADM3 [plasma membrane]
Outputs: Necl-1:Necl-2 trans heterodimer [cell junction]
Necl-1 displays Ca2+-independent heterophilic cell-cell adhesion activity with Necl-2 (Kakunaga et al., 2005).
Where:
  Necl-1:Necl-2 trans heterodimer = complex of CADM1, CADM3
Evidence (PubMed): 15741237

(3) Necl-1:Nectin-1 trans heterodimer interaction
Inputs: PVRL1 (NECTIN1) [plasma membrane] + CADM3 [plasma membrane]
Outputs: Necl-1:Nectin-1 trans heterodimer [cell junction]
Necl-1 displays Ca2+-independent heterophilic cell-cell adhesion activity with Nectin-1 (Kakunaga et al., 2005).
Where:
  Necl-1:Nectin-1 trans heterodimer = complex of PVRL1 (NECTIN1), CADM3
Evidence (PubMed): 15741237, 11544254

(4) Nectin-1:Nectin-4 trans heterodimer formation
Inputs: Nectin-1 cis homodimer [plasma membrane] + Nectin-4 cis homodimer [plasma membrane]
Outputs: Nectin-1:Nectin-4 trans heterodimer [cell junction]
Nectin-1 and Nectin-4 interact forming a trans heterodimer.
Where:
  Nectin-4 cis homodimer = complex of 2 PVRL4 (NECTIN4)
  Nectin-1:Nectin-4 trans heterodimer = complex of Nectin-1 cis homodimer, Nectin-4 cis homodimer
Evidence (PubMed): 11544254

(5) Nectin-2:Nectin 3 trans heterodimer interaction
Inputs: Nectin-2 cis homodimer [plasma membrane] + PVRL3 dimer [plasma membrane]
Outputs: Nectin-2:PVRL3 transheterodimer [cell junction]
Nectin-2 and Nectin-3 interact forming a trans heterodimer.
Where:
  Nectin-2 cis homodimer = complex of 2 PVRL2 (NECTIN2)
  Nectin-2:PVRL3 transheterodimer = complex of Nectin-2 cis homodimer, PVRL3 dimer
Evidence (PubMed): 11544254

(6) Necl-1:Nectin 3 trans heterodimer interaction
Inputs: PVRL3 (NECTIN3) [plasma membrane] + CADM3 [plasma membrane]
Outputs: Necl-1:Nectin-3 trans heterodimer [cell junction]
Necl-1 displays Ca2+-independent heterophilic cell-cell adhesion activity with Nectin-3 (Kakunaga et al., 2005).
Where:
  Necl-1:Nectin-3 trans heterodimer = complex of PVRL3 (NECTIN3), CADM3
Evidence (PubMed): 15741237, 11544254

(7) Necl-2:Nectin 3 trans heterodimer interaction
Inputs: PVRL3 (NECTIN3) [plasma membrane] + CADM1 [plasma membrane]
Outputs: Nectin-3:Necl-2 trans heterodimer [cell junction]
Necl-2 and Nectin 3 form a trans heterodimer.
Where:
  Nectin-3:Necl-2 trans heterodimer = complex of PVRL3 (NECTIN3), CADM1
Evidence (PubMed): 12759359

(8) PVR:PVRL3 trans heterodimer interaction
Inputs: PVRL3 (NECTIN3) [plasma membrane] + PVR [plasma membrane]
Outputs: PRV:PVRL3 trans heterodimer [cell junction]
Necl-5/PVR and Nectin-3/PVRL3 interact forming a trans heterodimer.
Where:
  PRV:PVRL3 trans heterodimer = complex of PVRL3 (NECTIN3), PVR
Evidence (PubMed): 12759359

Participating genes (7): CADM1, CADM3, NECTIN1, NECTIN2, NECTIN3, NECTIN4, PVR